RILP: pathway-derived functional interactions
Reactome functional interaction network. Organism: Homo sapiens.

- RILP is functionally linked, without direction, to [same complex] OSBPL1A, RAB7A.
- RILP is functionally linked, without direction, to [shared input] ACTR10, ACTR1A, ACTR1B, CAPZA1, CAPZA2, CAPZA3, CAPZB, CENPE, DCTN1, DCTN2, DCTN3, DCTN4, DCTN5, DCTN6, DYNC1H1, DYNC1I1, DYNC1I2, DYNC1LI1, DYNC1LI2, DYNLL1, DYNLL2, HLA-DPA1, HLA-DPB1, HLA-DQA1, HLA-DQA2, HLA-DQB1, HLA-DQB2, HLA-DRA, HLA-DRB1, HLA-DRB3, HLA-DRB4, HLA-DRB5, KIF11, KIF15, KIF18A, KIF22, KIF23, KIF26A, KIF2A, KIF2B, KIF2C, KIF3A, KIF3B, KIF3C, KIF4A, KIF4B, KIF5A, KIFAP3, KLC1, KLC2, RACGAP1, SPTBN2.